# Daci_1890 regulon

Organism: Delftia acidovorans SPH-1
Source: RegPrecise 3
Regulator type: Transcription factor
Size: 1 genes in 1 operons
Method: comparative genomics reconstruction; positions are relative to the first gene's start codon

Regulated operons:
- COG697. Site: TTCTGTAGTGG-(8)-GCATAACAGTT-(6)-AATTGTATTGG at -111 (score 13.4). Genes: COG697 (Daci_1891): Permease of the drug/metabolite transporter (DMT) superfamily, COG697(RhaT).

Regulator family: GntR/MocR
Regulator locus tag: Daci_1890
Regulog: Daci_1890 - Comamonadaceae
